Caption: Schematic representation of the proposed crosstalk between PC1 and calcineurin/NFAT signalling in hPDL cells under mechanical stimulation. The extracellular N-terminal part of PC1 acts as a mechanosensor that responds to the external mechanical stimulus applied onto the cell. As a result, PC1 activates the calcineurin (CN)/NFAT pathway by allowing the dephosphorylation of NFAT []. Activation of the NFAT pathway may possibly involve interaction and complex formation between PC1 and PC2 (depicted as green shadow), requiring, however, further experimental verification (red question mark). The active form of NFAT then translocates to the nucleus were it can modulate runx2 gene expression, a crucial osteoblastic gene that influences osteoblast differentiation. Putative NFAT-binding sites in the runx2 promoter based on literature [] and computational analysis are shown. PC1: petrol blue; PC2: green shadow; mechanical stimulus: orange lightning; pNFAT (phosphorylated, inactive form): purple oval with attached red circle indicating phosphate group; NFAT (dephosphorylated, active form): purple oval; runx2 promoter: black line with purple rectangulars demarcating putative NFAT-binding sites
Paper: Mechanical stimulation of polycystin-1 induces human osteoblastic gene expression via potentiation of the calcineurin/NFAT signalling axis. Georgia Dalagiorgou, et al. Cell Mol Life Sci. ;70(1):167-180. PMC5012114, F7
Pathway figure: The proposed crosstalk between PC1 and calcineurin/NFAT signalling in hPDL cells under mechanical stimulation
